Good, the Bad and the New about Uric Acid in Cancer
The Good, the Bad and the New about Uric Acid in Cancer. Simone Allegrini, et al. Cancers (Basel). 2022 Oct;14(19):4959. PMC9561999, F4

Effect of AMP-activated protein kinase (AMPK) on several metabolic pathways. Activation of AMPK represses anabolic processes by affecting the activities of several proteins which play crucial roles in protein, fatty acid, sterol, and cholesterol synthesis: target of rapamycin complex 1 (mTORC1), 3-hydroxy-3-methyl-glutaryl-coenzyme A reductase (HMGR), acetyl-CoA carboxylase (ACC), sterol regulatory element-binding protein (SREBP), carbohydrate response element binding protein (ChREBP). In addition, AMPK stimulates catabolic processes to produce ATP. The phosphorylation of CREB-regulated transcription coactivator 2 (CRT2) may allow for its sequestration into the cytoplasm and prevents its nuclear translocation, reducing the expression of peroxisome proliferator-activator receptor-gamma coactivator 1-alpha (PGC-1α). In association with the transcription factors hepatocyte nuclear factor 4 alpha (HNF4) and forkhead box protein O1 (FOXO), PGC-1 α stimulates the transcription of genes codifying glucose-6-phosphatase (G6Pase) and phosphoenolpyruvate carboxykinase (PEPCK) involved in gluconeogenesis. AMPK increases glucose flux along the glycolytic pathway by phosphorylation of 6-phosphofructo-2-kinase/fructose-2,6-bisphosphatase 3 (PFKFB3), which affects the phosphofructokinase-1 activity, a rate-limiting enzyme in glycolysis. The phosphorylation by AMPK and inhibition of ACC results in lower levels of malonyl-CoA, which is an allosteric inhibitor of carnitine palmitoyltransferase-1 (CPT1). This indirectly stimulates the transport of fatty acids into the mitochondria, increasing fatty oxidation, while inhibiting fatty acid synthesis. AMPK induces autophagy both directly by Unc-51-like autophagy activating kinase 1 (ULK1) phosphorylation, and indirectly by mTORC1 inactivation (see Figure 6 for further details). AMP deaminase (AMPD) and its metabolite UA inhibit AMPK, while AMPK inhibits AMPD (see text for the metabolic implications). CREB: cAMP response element-binding protein; FAS: fatty acid synthase; mTOR: mammalian target of rapamycin complex; RAPTOR: regulatory-associated protein of mTOR; TSC2: tuberous sclerosis complex; : activation; : inhibition; : increase; : decrease. indicates lack of nuclear translocation and therefore loss of transcription of the target genes.

Text mining of the figure suggests these Homo sapiens genes: FAS, HMGCR, TSC2
Text mining of the figure suggests these Mus musculus genes: Fas, Acc, Hmgcr, Tsc2
